Salicylmethyloxazolinyl-PmsG (cpd37242) in ModelSEED biochemistry

formula C25H35N4O11PR2S, charge 0; SMILES *[NH2+][C@@H](COP(=O)([O-])OCC(C)(C)[C@@H](O)C(=O)NCCC(=O)NCCSC(=O)[C@H]1N=C(c2ccccc2O)O[C@@H]1C)C(*)=O

Synonyms: a salicylmethyloxazolinyl-[PmsG non-ribosomal peptide synthase]

MetaCyc Salicylmethyloxazolinyl-PmsG

Formed in:
- Salicyl-threonyl-PmsG <=> H2O + Salicylmethyloxazolinyl-PmsG (rxn45991)
Consumed in:
- N-hydroxyhistamine + Salicylmethyloxazolinyl-PmsG <=> ACP + pre-pseudomonine (rxn42297)